Pathway figure: Common oxidant sources signal through a variety of pathways
Paper: Specificity in reactive oxidant signaling: think globally, act locally. Lance S. Terada. J Cell Biol. 2006 Aug 28;174(5):615-623. PMC2064304, Figure 2

Caption: Common oxidant sources signal through a variety of pathways. Schematic indicates proposed oxidant targets in red, which dictate the pathways affected. Colocalization of the oxidant source and proximate target may provide pathway specificity. In several pathways, both proximate targets and intermediate steps are unclear.
